Canonical and noncanonical Sap-induced inflammasome activation
Induction of Caspase-11 by Aspartyl Proteinases of Candida albicans and Implication in Promoting Inflammatory Response. Elena Gabrielli, et al. Infect Immun. 2015 May;83(5):1940-1948. PMC4399077, F5

Model of canonical and noncanonical Sap-induced inflammasome activation. Sap2 and Sap6 activate the NLRP3 inflammasome pathway through early and late signals. Sap2 and Sap6 induce an early cascade of events (within 30 min), causing upstream NLRP3 inflammasome activation and downstream caspase-1-mediated cytokine production (early signal). Sap endocytosis induces the translocation of NF-κB (p50/p65) into the nucleus, leading to pro-IL-1β and pro-IL-18 synthesis. Sap2 and Sap6 subsequently induce, through type I IFN production, caspase-11 activation (within 2 h) that cooperates with the NLRP3 inflammasome, triggering downstream caspase-1-mediated cytokine production (late signal).

Text mining of the figure suggests these Homo sapiens genes: IL1B, IFNAR1, NLRP3
